Organism: Arabidopsis thaliana
Source: PlantGSEA

Genes (356):
TON1B, AT5G64250, AT4G24610, AT3G43410, BAM3, GH9C3, PUP6, IQD23, AT3G27420, AT5G63490, AT1G71530, AT4G14300, AT2G46690, AT2G32560, APC8, AT1G78230, LPP3, ERF1, CRK4, AT4G14270, AT3G17030, AT4G25170, AT3G27540, AT1G06120, PGM2,
AT5G02570, AT4G25730, AT1G09470, IAA28, GATA26, AT1G20410, COBL1, AT4G25280, AT1G04780, CAN, SEN2, IPMI1, DPBF2, AT2G10920, AT4G05170, EXT-like, UNE6, TCX2, AT2G37690, EIR1, AT2G20210, AT5G13310, AT5G57120, AT4G29710, AT2G26620,
AT3G10680, AT1G68410, AT1G69910, TET9, ACHT1, ECT9, AT5G16450, AT4G25310, AT3G27473, AT2G46230, PR1, RPF3, APL, EC1.4, AT2G03180, AT3G55690, AGL6, AT2G30020, AO1, GCL1, STY17, AT4G32460, AT2G30810, HTB1, BFN1,
AT4G01610, GAE4, AT5G45190, AT4G14020, AT3G09700, AT3G46190, PHT1;4, AT4G32430, CDPK19, UNE10, AT5G59460, PC1, AT3G14750, AT1G28327, DIR5, AT3G09310, BIL4, AT2G32487, AT5G07980, LecRK-I.9, AT5G41060, IMS1, AT1G17990, AT3G50570, AT5G01610,
AT5G47180, AT1G62080, AT3G57960, DSK2, CYP71B30P, TBL1, AGL81, AT5G51270, HEMB1, GPP1, AT4G16540, AT1G56320, ZAT11, ABCA11, AGP17, RECQI1, AT5G16280, NPQ4, AT5G61950, AT5G38580, AT4G17370, NAC016, AT5G12050, ACC1, AT2G41950,
AT5G16860, AT4G27100, AT3G58210, AT5G13370, AT5G46670, ALDH7B4, AT4G15770, SCPL12, IRX15, AT5G39410, AT5G13900, AT5G10580, NTMC2T5.1, ARF18, AT3G25030, ANL2, AT5G22860, NAC049, DCF, AT5G52430, AT1G20950, PRR7, MCA1, BIR1, AT2G24240,
AT1G47730, PEX19-1, AT3G27025, AT4G09640, AT5G26130, AT4G03340, MIRO2, ERG28, AT5G01170, LACS4, AT4G13630, FAB1B, AT3G46220, AT4G00755, TT4, AT2G21130, AT1G15030, HAT1, AT4G32900, MEKK1, NIP6;1, bHLH34, AT3G18350, RPS15AD, ASA2,
AT3G07710, AT1G10140, AT2G26850, AT1G47970, AT4G19720, DJ1F, AT1G34570, AT2G02050, CYCA1;1, BCAT-2, AT5G60700, AT5G62620, AT5G45780, AT1G71490, NAP5, RPL18AA, AT2G21560, AT5G02460, AT1G29730, AT5G57760, AT2G41130, CER2, HDS, AT1G14040, AT2G23910,
AT5G42670, AT1G18070, AT5G57840, AT5G09670, AT2G30990, GNL1, GRF10, SOT17, AT4G10600, HMG1, AT1G64430, PRS3, AT5G44250, LPR2, AT3G08810, AT3G44090, AT2G41380, RABG3c, SWP, AT4G27240, RMA1, HUA1, AT4G03420, NHD2, FLK,
AT5G10880, CYP706A4, AT5G09430, GATA1, AAPT2, CPD, AT1G26800, CPK19, AT5G03850, DJ1C, RALFL7, AT4G02940, AT3G09450, APC11, SNRK2.9, AT5G40020, FRO6, AT4G05590, AT3G12880, AT5G02340, AT5G61110, WNK8, LPPepsilon1, AT4G24340, UBC27,
EMB3136, AT3G57380, AT5G54530, MKK7, MTA, AT1G48450, AT3G23600, AT3G27480, CPL3, ARO4, PHOS32, AT5G39865, AT1G52060, AT4G17000, NAC080, AT5G56900, GSL03, AT3G30390, ARR4, PP2-A2, AT4G10290, CYCA3;4, AT1G06210, AT1G43040, RD22,
AT3G02070, AT1G22270, VPS22, AT1G06030, AT1G35210, AT2G20450, AT4G19580, BUB3.2, EID1, RR3, NF-YC9, XCP1, RAP2.2, AT1G11630, AT3G57880, AT1G17410, PSBO2, PSY1R, UBC11, AT4G33550, AT1G74860, AT5G67090, AHP5, AT2G38430, AT1G69100,
TOPP7, SQP1, AT5G61530, AT3G12620, AT2G21440, AT3G26920, AT4G32380, SR, AT1G10350, CWINV2, AT2G42670, MUB6, UBC2, GER3, ARG1, AT3G13340, AT2G43320, YUC3, AT3G17750, BGLU47, AT1G67430, TAR1, AT1G78070, DEG3, AT5G46100,
AT3G62840, AT1G69325, AT5G11080, AE7, XRN3, AT4G01350, AGL19, ACS, AT2G29300, PLDGAMMA3, SDN3, AT5G37230, AT3G22090, AT4G30040, AT3G53070, AT3G22421, BLH7, AT1G06890, RABA3, PCME, DEL1, CYP82G1, AT5G53880, AT3G01580, AT3G60850,
HSFA2, SYP124, AT3G30840, AT2G18970, AT1G60640, AT1G22290

Up-regulated genes that were nonadditively expressed in allopolyploid line 1200 relative to the 1:1 parent mix--parentmix_6450_FDR_CommonVar (Dataset S7 PubmedID:19274085)

Gene set: GAETA_ALLOPOLYPLOID/PARENT-MIX6400_PERGENEVAR_UP
Background Studies in resynthesized Brassica napus allopolyploids indicate that homoeologous chromosome exchanges in advanced generations (S5:6) alter gene expression through the loss and doubling of homoeologous genes within the rearrangements. Rearrangements may also indirectly affect global gene expression if homoeologous copies of gene regulators within rearrangements have differential affects on the transcription of genes in networks. Methodology/Principal Findings We utilized Arabidopsis 70mer oligonucleotide microarrays for exploring gene expression in three resynthesized B. napus lineages at the S0:1 and S5:6 generations as well as their diploid progenitors B. rapa and B. oleracea. Differential gene expression between the progenitors and additive (midparent) expression in the allopolyploids were tested. The S5:6 lines differed in the number of genetic rearrangements, allowing us to test if the number of genes displaying nonadditive expression was related to the number of rearrangements. Estimates using per-gene and common variance ANOVA models indicated that 6¨C15% of 26,107 genes were differentially expressed between the progenitors. Individual allopolyploids showed nonadditive expression for 1.6¨C32% of all genes. Less than 0.3% of genes displayed nonadditive expression in all S0:1 lines and 0.1¨C0.2% were nonadditive among all S5:6 lines. Differentially expressed genes in the polyploids were over-represented by genes differential between the progenitors. The total number of differentially expressed genes was correlated with the number of genetic changes in S5:6 lines under the common variance model; however, there was no relationship using a per-gene variance model, and many genes showed nonadditive expression in S0:1 lines. Conclusions/Significance Few genes reproducibly demonstrated nonadditive expression among lineages, suggesting few changes resulted from a general response to polyploidization. Furthermore, our microarray analysis did not provide strong evidence that homoeologous rearrangements were a determinant of genome-wide nonadditive gene expression. In light of the inherent limitations of the Arabidopsis microarray to measure gene expression in polyploid Brassicas, further studies are warranted
Authors: Liming Lai and Xijin Ge
Collection: Literature
